Ortholog: protein unc-13 A/B/C
KEGG ortholog K15293
Symbol: UNC13A_B_C, MUNC13

Pathways:
  Synaptic vesicle cycle (map04721)

Diseases:
  Neurodevelopmental disorder with hypotonia, epilepsy, and absent speech (H03026)
  Neurodevelopmental disorder with speech delay, movement abnormalities, and seizures (H03027)
  Intellectual development disorder with seizures and dysmorphic facies (H03028)

Functional classification:
  KEGG Orthology (KO) > Brite Hierarchies > Protein families: genetic information processing > Membrane trafficking
  Membrane trafficking > SNARE > SNARE associated proteins > Syntaxin-binding proteins

Genes in model organisms:
  Homo sapiens (human): UNC13B, UNC13A, UNC13C
  Mus musculus (house mouse): Unc13c, Unc13b, Unc13a
  Drosophila melanogaster (fruit fly): unc-13
  Caenorhabditis elegans (nematode): unc-13
  Rattus norvegicus (rat): Unc13c, Unc13a, Unc13b
  Danio rerio (zebrafish): unc13c, 100534673, unc13a

References:
  Martin TF. Prime movers of synaptic vesicle exocytosis. Neuron 34:9-12 (2002) doi:10.1016/S0896-6273(02)00651-7
  Varoqueaux F et al. Total arrest of spontaneous and evoked synaptic transmission but normal synaptogenesis in the absence of Munc13-mediated vesicle priming. Proc Natl Acad Sci U S A 99:9037-42 (2002) doi:10.1073/pnas.122623799
